Irisin: A New Code Uncover the Relationship of Skeletal Muscle and Cardiovascular Health During Exercise
Irisin: A New Code Uncover the Relationship of Skeletal Muscle and Cardiovascular Health During Exercise. Chunlian Ma, et al. Front Physiol. 2021;12:620608. PMC7882619, F2

After irisin binds to membrane receptors, AMPK phosphorylation increase, and its downstream Akt/eNOS and Akt/mTOR signaling cascades are activated, thereby promoting NO secretion, autophagy, and angiogenesis, and inhibiting apoptosis and ROS production. On the other hand, irisin can also inhibit the secretion of pro-inflammatory factors by inhibiting p38 MAPK signaling pathway, and promote angiogenesis and cell proliferation, and inhibit apoptosis by activating ERK signaling pathway.

Automatic matches of the figure's words to Homo sapiens gene names (unchecked): BAX, MTOR, ICAM1, VCAM1
